ICI 164384
Mus musculus, Comparative Toxicogenomics Database, MeSH C051781

ICI 164384 binds to protein:
- Esr1 (PMID 11162928)
